MNXR175970: CYP106A2

Reaction: 15beta-hydroxyprogesterone (MNXM1372066) + OX-FERREDOXIN (MNXM588563) + H2O (WATER) = FERREDOXIN-MONOMER (MNXM512044) + progesterone (MNXM730474) + O2 (MNXM735438)
Not balanced or not checked.
Compounds:
- 15beta-hydroxyprogesterone (MNXM1372066; chebi:59418), C21H30O3, charge 0, SMILES CC(=O)[C@H]1C[C@@H](O)[C@H]2[C@@H]3CCC4=CC(=O)CC[C@]4(C)[C@H]3CC[C@@]21C
- OX-FERREDOXIN (MNXM588563; seedM:cpd27711)
- H2O (WATER; mnx:WATER), H2O, charge 0, SMILES [H]O[H]
- FERREDOXIN-MONOMER (MNXM512044; seedM:cpd27026)
- progesterone (MNXM730474; chebi:17026), C21H30O2, charge 0, SMILES CC(=O)[C@H]1CC[C@H]2[C@@H]3CCC4=CC(=O)CC[C@]4(C)[C@H]3CC[C@]12C
- O2 (MNXM735438; chebi:15379), O2, charge 0, SMILES O=O
EC numbers: 1.14.15.8 (steroid 15beta-monooxygenase)

The same reaction in each source database:
- ModelSEED rxn21568 (CYP106A2; BmCYP106A2; RXN-11240.c; cytochrome P-450meg; cytochrome P450meg; progesterone,reduced-ferredoxin:oxygen oxidoreductase (15beta-hydroxylating); steroid 15beta-hydroxylase; steroid 15beta-monooxygenase): O2 + Progesterone + FERREDOXIN-MONOMER = H2O + 15beta-Hydroxyprogesterone + OX-FERREDOXIN
